Pathway figure: Pharmacological inhibition of non-muscle myosin II (NMII) family members has therapeutic potential in a wide array of diseases, and oxidative stress is one mechanism whereby such inhibition produces a benefit in cancer
Paper: Non-muscle myosin II is a promising therapeutic target. Courtney A. Miller, et al. Trends Pharmacol Sci. 2025 Oct;46(10). PMC12497390, F1
Automatic matches of the figure's words to Homo sapiens gene names (unchecked): MYH14, MYO6, MYO10, MYO16, MYO19, MYH1, MYH10, MYH11, MYH13, MYH15, MYH16, MYH2, MYH3, MYH4, MYH6, MYH7, MYH7B, MYH8, MYH9, MYO1A, MYO1B, MYO1C, MYO1D, MYO1E, MYO1F, MYO1G, MYO1H, MYO3A, MYO3B, MYO5A, MYO5B, MYO5C, MYO7A, MYO7B, MYO9A, MYO9B, MYO15A, MYO15B, MYO18A, MYO18B, MYL1, MYL3, MYL4, MYL6, MYL6B, MYL10, MYL12A, MYL12B, MYL2, MYL5, MYL7, MYL9, MYL11, PIK3CA, PIK3CB, PIK3CD, PIK3CG, PIK3R3, PIK3R4, PIK3R5, PIK3R6, PIK3R1, PIK3R2, AKT1, AKT2, AKT3, MTOR

Caption: (A) Upper panel: NMII consists of two heavy chains. These are composed of three domains: (i) two motor domains at the amino terminus (right side of image) that contain the ATPase site and which bind to blebbistatin and its derivatives, (ii) the lever arm, containing the essential and regulatory light chains (middle, blue and magenta), and (iii) the C-terminal coiled coil (left side of image), which allows NMII to polymerize into minifilaments. Lower panel: illustration of the diverse diseases (upper portion of each box) that depend on an array of NMII functions (lower portion of each box). (B) Inhibiting NMIIA and NMIIB with MT-125 prevents mitochondrial fission. This is a quality control process that removes damaged segments of the mitochondrial membrane that would otherwise leak reactive oxygen species (ROS) into the cytoplasm, where it can damage DNA in the nucleus and peroxidize the cell membrane. This has two potentially therapeutic effects. First, it enables MT-125 to further extend survival by synergizing with radiotherapy, a standard treatment for cancers, which works in part by also generating ROS. Second, the MT-125-induced increase in ROS leads to peroxidation of protein tyrosine phosphatases, which inhibit the function of receptor tyrosine kinase (RTK). This leads to constitutive activation of RTKs, stimulation of RTK downstream effectors, including PI3 kinase (PI3K), AKT, and mammalian target of rapamycin (mTOR), and ‘oncogene addiction’ to these oncogenic kinases. Combining MT-125 with inhibitors of the RTK–PI3K–AKT–mTOR pathway thereby leads to synthetic lethality and prolongs survival in models of glioblastoma
